Automatic matches of the figure's words to Homo sapiens gene names (unchecked): ABCA1, SREBF1, SP1, TF, GPAM

Caption: Bibliosphere network of ubiquinol-sensitive genes regulated in liver tissues of C57BL6J mice. Based on co-citations with transcription factors and other genes in the network (GFG level B4), 3 ubiquinol-inducible genes were connected with each other by BibliospherePathwayEdition Software. According to this, the uploaded genes seem to play a key role in PPAR-α signalling pathways. IN, input gene; TF, transcription factor; M, gene product is part of a metabolic pathway; ST, gene product is part of a Genomatix signal transduction pathway.
Paper: Ubiquinol affects the expression of genes involved in PPARα signalling and lipid metabolism without changes in methylation of CpG promoter islands in the liver of mice. Constance Schmelzer, et al. J Clin Biochem Nutr. 2012 Mar;50(2):119-126. PMC3303474, Fig. 3
Pathway figure: Bibliosphere network of ubiquinol-sensitive genes regulated in liver tissues of C57BL6J mice
